Glycosyl-4,4'-diaponeurosporenoate (cpd14868) in ModelSEED biochemistry

formula C36H50O7, charge 0, mass 594.0; SMILES CC(C)=CCC/C(C)=C/C=C/C(C)=C/C=C/C=C(C)/C=C/C=C(C)/C=C/C=C(\C)C(=O)O[C@@H]1O[C@H](CO)[C@@H](O)[C@H](O)[C@H]1O; InChIKey ZBQZCMIYCTXPBB-GQBMLQGDSA-N

Synonyms: glucosyl-4,4'-diaponeurosporenoate

KEGG C16147; MetaCyc CPD-9915

Formed in:
- 4,4'-Diaponeurosporenic acid => Glycosyl-4,4'-diaponeurosporenoate (rxn07470, EC 2.4.1.-)
- Staphyloxanthin => Glycosyl-4,4'-diaponeurosporenoate (rxn07471, EC 2.3.1.-)
- Staphyloxanthin => Glycosyl-4,4'-diaponeurosporenoate + 12-Methyltetradecanoic acid (rxn11685, EC 2.3.1.-)
- H+ + 4,4'-Diaponeurosporenic acid + NDP-glucoses <=> Glycosyl-4,4'-diaponeurosporenoate + Nucleoside-Diphosphates (rxn25491, EC 2.4.1.M33)
Consumed in:
- Glycosyl-4,4'-diaponeurosporenoate + 12-methyltetradecanoyl-coA <=> CoA + Staphyloxanthin (rxn48364, EC 2.3.1.M49)